RHEA:10436: bile-acid 7alpha-dehydratase

Enzyme classification: EC 4.2.1.106, bile-acid 7alpha-dehydratase
Equation: 7alpha,12alpha-dihydroxy-3-oxochol-4-en-24-oyl-CoA = 12alpha-hydroxy-3-oxochola-4,6-dien-24-oyl-CoA + H2O
Participants:
- 7alpha,12alpha-dihydroxy-3-oxochol-4-en-24-oyl-CoA [7α,12α-dihydroxy-3-oxochol-4-en-24-oyl-CoA(4−)]: CHEBI:132977; formula C45H66N7O20P3S, charge -4; SMILES C[C@H](CCC(=O)SCCNC(=O)CCNC(=O)[C@H](O)C(C)(C)COP(=O)([O-])OP(=O)([O-])OC[C@H]1O[C@@H](n2cnc3c(N)ncnc32)[C@H](O)[C@@H]1OP(=O)([O-])[O-])[C@H]1CC[C@H]2[C@@H]3[C@H](O)CC4=CC(=O)CC[C@]4(C)[C@H]3C[C@H](O)[C@]12C
- 12alpha-hydroxy-3-oxochola-4,6-dien-24-oyl-CoA [12α-hydroxy-3-oxochola-4,6-dien-24-oyl-CoA(4−)]: CHEBI:132978; formula C45H64N7O19P3S, charge -4; SMILES C[C@H](CCC(=O)SCCNC(=O)CCNC(=O)[C@H](O)C(C)(C)COP(=O)([O-])OP(=O)([O-])OC[C@H]1O[C@@H](n2cnc3c(N)ncnc32)[C@H](O)[C@@H]1OP(=O)([O-])[O-])[C@H]1CC[C@H]2[C@@H]3C=CC4=CC(=O)CC[C@]4(C)[C@H]3C[C@H](O)[C@]12C
- H2O [water]: CHEBI:15377; formula H2O, charge 0; SMILES O
Reaction SMILES (left to right): [H][C@@]12CC[C@]([H])([C@]([H])(C)CCC(=O)SCCNC(=O)CCNC(=O)[C@H](O)C(C)(C)COP(=O)([O-])OP(=O)([O-])OC[C@H]3O[C@@H](N4C=NC5=C4N=CN=C5N)[C@H](O)[C@@H]3OP(=O)([O-])[O-])[C@@]1(C)[C@@H](O)C[C@@]1([H])[C@@]2([H])[C@H](O)CC2=CC(=O)CC[C@@]21C>>[H][C@@]12/C=C\C3=CC(=O)CC[C@]3(C)[C@@]1([H])C[C@H](O)[C@@]1(C)[C@@]2([H])CC[C@]1([H])[C@]([H])(C)CCC(=O)SCCNC(=O)CCNC(=O)[C@H](O)C(C)(C)COP(=O)([O-])OP(=O)([O-])OC[C@H]1O[C@@H](N2C=NC3=C2N=CN=C3N)[C@H](O)[C@@H]1OP(=O)([O-])[O-].[H]O[H]
Status: approved, chemically balanced.
Gene Ontology function: GO:0033988 bile-acid 7alpha-dehydratase activity
Cross-references: MetaCyc BA7DEHYDRA-RXN; KEGG R11565

Enzymes curated in Swiss-Prot (1 proteins, 1 organisms):
- Clostridium scindens (strain JCM 10418 / VPI 12708): baiE, Bile acid 7alpha-dehydratase (P19412; physiological direction left-to-right; curator inference; PMID:8808760)

Literature: PMID:2254270, PMID:8808760, PMID:26650892, PMID:32555455
